Plec: innate immunity interactions
Curated in InnateDB. Organism: Mus musculus.

- Stat4 interacts with Plec (transcriptional regulation; Plec dna). chromatin immunoprecipitation array, CD4-positive helper T cell, PMID 19710469